Kinetic measurements of one enzymatic reaction
Escherichia coli: gentamicin 3'-N-acetyltransferase (EC 2.3.1.60). Source: Substrate specificity and structure-activity relationships of gentamicin acetyltransferase I. The dependence of antibiotic resistance (PMID 681328).
  forward direction; rate law Michaelis-Menten; pH 7.8, 25 °C; concentration(Acetyl-CoA) 6e-05 M, kcat/Km(Kanamycin B) 3.2e+05 ± 1e+04 M^-1 s^-1, Km(Kanamycin B) 2.9e-06 ± 1e-07 M, Vmax 1.667e-05 ± 1.667e-06 katal g^-1

Reaction: Acetyl-CoA + Kanamycin B <-> Coenzyme A + N3'-Acetylkanamycin-B (SABIO-RK)